RIN1 (Homo sapiens): relations recorded in Comparative Toxicogenomics Database
This database curates links between chemicals and genes. Its gene-to-gene pairs are inferred by rule, often only because both genes are linked to the same chemical, so the cited papers may not show a direct effect.

RIN1 has its expression controlled by TGFB1 [PMID 30165855].
RIN1 is affected by 17beta-estradiol [PMID 20823114, 30165855, 31614463]; 2,3,7,8-tetrachlorodibenzodioxine [PMID 22903824, 33387578]; 5-aza-2'-deoxycytidine [PMID 23300844]; 5-azacytidine [PMID 20823114]; Arsenic [PMID 25304211]; FR900359 [PMID 37730182]; N(alpha)-methyl-L-tryptophan [PMID 31054353]; N-Nitrosopyrrolidine [PMID 32234424]; O-methyleugenol [PMID 32234424]; S-(1,2-dichlorovinyl)-L-cysteine [PMID 35811015]; aflatoxin B1 [PMID 19770486, 22100608, 32234424]; aldehyde [PMID 25014914]; all-trans-retinoic acid [PMID 17045167, 33167477]; benzo[a]pyrene [PMID 22228805, 27901495, 32234424]; bucladesine [PMID 20823114]; butanal [PMID 26079696]; caffeine [PMID 35688186]; cisplatin [PMID 27392435, 27594783]; coumarin [PMID 35688186]; ivermectin [PMID 32959892]; lipopolysaccharide [PMID 35811015]; medroxyprogesterone acetate [PMID 20823114]; niclosamide [PMID 36318118]; pentanal [PMID 26079696]; propanal [PMID 26079696].
RIN1 is affected by quercetin [PMID 35688186]; sodium arsenite [PMID 29301061, 34032870]; temozolomide [PMID 31758290]; tris(2-butoxyethyl) phosphate [PMID 29024780]; valproic acid [PMID 29154799].